Menaquinone biosynthesis in Bacteroides thetaiotaomicron (strain ATCC 29148 / DSM 2079 / JCM 5827 / CCUG 10774 / NCTC 10582 / VPI-5482 / E50)

Class: Quinol/quinone metabolism

Member: 2-succinyl-5-enolpyruvyl-6-hydroxy-3-cyclohexene-1-carboxylate synthase, gene menD (BT_4701), UniProt Q89YN0, EC 2.2.1.9
  isochorismate + 2-oxoglutarate + H(+) = 5-enolpyruvoyl-6-hydroxy-2-succinyl-cyclohex-3-ene-1-carboxylate + CO2 [RHEA:25593]
  Cofactors: Mg(2+), Mn(2+), thiamine diphosphate
  Evidence for the pathway: by sequence model

Sub-pathway: menaquinol from 1,4-dihydroxy-2-naphthoate
Step 2 of 2: Demethylmenaquinone methyltransferase, gene menG (BT_4216), UniProt Q8A005, EC 2.1.1.163
  a 2-demethylmenaquinol + S-adenosyl-L-methionine = a menaquinol + S-adenosyl-L-homocysteine + H(+) [RHEA:42640]
  Function: Methyltransferase required for the conversion of demethylmenaquinol (DMKH2) to menaquinol (MKH2).
  Evidence for the pathway: by sequence model
